# 2-Amino-5-epi-valiolone <=> 2-Aminovalienone
KEGG reaction R11252

[Equation]
2-Amino-5-epi-valiolone <=> 2-Aminovalienone

[Compounds]
- 2-Amino-5-epi-valiolone (C21247, C7H13NO5)
- 2-Aminovalienone (C21248, C7H11NO4)

[Substrate-product pairs]
- 2-Amino-5-epi-valiolone / 2-Aminovalienone (RC03398)

[Pathways]
- Acarbose and validamycin biosynthesis (map00525)
- Biosynthesis of secondary metabolites (map01110)

[Comment]
- unclear reaction
